Compound: N-Acetyl-D-quinovosamine
KEGG compound C15481
Also called: 2-Acetamido-2,6-dideoxy-D-glucose

[Properties]
* Formula: C8H15NO5
* Exact mass: 205.0950
* Mol weight: 205.21

[Classification]
* Compounds with biological roles > Carbohydrates > Monosaccharides > Amino sugars
* Nucleotide sugars [br08020.html] > Monosaccharides vs nucleotides

[Cross-references]
* PubChem: 17396475
* ChEBI: 59277
* PDB-CCD: Z9W[PDBj]
* NIKKAJI: J2.794.690I
